CTDP1
Organism: Homo sapiens
Modification: dephosphorylation
Protein name: RNA polymerase II subunit A C-terminal domain phosphatase

Substrates and sites (the sources may list a subunit or partner of the modifying enzyme):
- MASTL: Ser90 [SIGNOR; PMID 26653855]; Ser453 [SIGNOR; PMID 26653855]